EC 1.1.1.382: ketol-acid reductoisomerase (NAD+) (BRENDA)
Reaction: (2R)-2,3-dihydroxy-3-methylbutanoate + NAD+ = (2S)-2-hydroxy-2-methyl-3-oxobutanoate + NADH + H+
Class: Oxidoreductases > Acting on the CH-OH group of donors > With NAD+ or NADP+ as acceptor
Synonyms: ilvC

Protein:
- Desulfosudis oleivorans, Thermacetogenium phaeum, uncultured archaeon [Brinkmann-Chen 2014]
- ilvC (C8WR67) (cf. EC 1.1.1.86); Alicyclobacillus acidocaldarius subsp. acidocaldarius [Cahn 2015]
- ilvC (E0SRA9); Ignisphaera aggregans, Ignisphaera aggregans DSM 17230 [Cahn 2015]
- ilvC (O28294); Archaeoglobus fulgidus [Brinkmann-Chen 2014]
- ilvC (Q64BR7); uncultured archaeon GZfos26G2 [Cahn 2015]
- ilvC (Q64BR7) (cf. 1.1.1.86); uncultured archaeon [Cahn 2015]

Substrates and products:
- (2S)-2-hydroxy-2-methyl-3-oxobutanoate + NADH + H+ -> (2R)-2,3-dihydroxy-3-methylbutanoate + NAD+ ((2S)-2-hydroxy-2-methyl-3-oxobutanoate i.e. (2S)-2-acetolactate); Thermacetogenium phaeum, uncultured archaeon, Desulfosudis oleivorans, Archaeoglobus fulgidus [Brinkmann-Chen 2014]

Cofactors:
- NADH (specific for NADH. NADH/NADPH ratio of kcat/Km is 13); Archaeoglobus fulgidus [Brinkmann-Chen 2014]
- NADH (specific for NADH. NADH/NADPH ratio of kcat/Km is 152); uncultured archaeon [Brinkmann-Chen 2014]
- NADH (specific for NADH. NADH/NADPH ratio of kcat/Km is 74); Thermacetogenium phaeum [Brinkmann-Chen 2014]
- NADH (specific for NADH. No activity with NADPH); Desulfosudis oleivorans [Brinkmann-Chen 2014]

KM:
- 0.005 mM for NADH (pH 7, temperature not specified in the publication, cosubstrate: (2S)-2-hydroxy-2-methyl-3-oxobutanoate); Archaeoglobus fulgidus [Brinkmann-Chen 2014]
- 0.032 mM for NADH (pH 7, temperature not specified in the publication, cosubstrate: (2S)-2-hydroxy-2-methyl-3-oxobutanoate); Desulfosudis oleivorans [Brinkmann-Chen 2014]
- 1.1 mM for NADH (pH 7, temperature not specified in the publication, cosubstrate: (2S)-2-hydroxy-2-methyl-3-oxobutanoate); uncultured archaeon [Brinkmann-Chen 2014]
- for NADH (Km-value for NADH is below 0.001 mM, pH 7, temperature not specified in the publication, cosubstrate: (2S)-2-hydroxy-2-methyl-3-oxobutanoate); Thermacetogenium phaeum [Brinkmann-Chen 2014]

kcat:
- 0.1 s-1 for NADH (pH 7, temperature not specified in the publication, cosubstrate: (2S)-2-hydroxy-2-methyl-3-oxobutanoate); Archaeoglobus fulgidus [Brinkmann-Chen 2014]
- 0.22 s-1 for NADH (pH 7, temperature not specified in the publication, cosubstrate: (2S)-2-hydroxy-2-methyl-3-oxobutanoate); uncultured archaeon [Brinkmann-Chen 2014]
- 0.25 s-1 for NADH (pH 7, temperature not specified in the publication, cosubstrate: (2S)-2-hydroxy-2-methyl-3-oxobutanoate); Desulfosudis oleivorans [Brinkmann-Chen 2014]
- 0.46 s-1 for NADH (pH 7, temperature not specified in the publication, cosubstrate: (2S)-2-hydroxy-2-methyl-3-oxobutanoate); Thermacetogenium phaeum [Brinkmann-Chen 2014]

kcat/KM:
- 20 mM-1 s-1 for NADH (pH 7, temperature not specified in the publication, cosubstrate: (2S)-2-hydroxy-2-methyl-3-oxobutanoate); Archaeoglobus fulgidus [Brinkmann-Chen 2014]
- 200 mM-1 s-1 for NADH (pH 7, temperature not specified in the publication, cosubstrate: (2S)-2-hydroxy-2-methyl-3-oxobutanoate); uncultured archaeon [Brinkmann-Chen 2014]
- 8 mM-1 s-1 for NADH (pH 7, temperature not specified in the publication, cosubstrate: (2S)-2-hydroxy-2-methyl-3-oxobutanoate); Desulfosudis oleivorans [Brinkmann-Chen 2014]
- for NADH (kcat/Km for NADH is at least 460 /mM*s, pH 7, temperature not specified in the publication, cosubstrate: (2S)-2-hydroxy-2-methyl-3-oxobutanoate); Thermacetogenium phaeum [Brinkmann-Chen 2014]

pH optimum:
- 7 (assay at); Thermacetogenium phaeum, uncultured archaeon, Desulfosudis oleivorans, Archaeoglobus fulgidus [Brinkmann-Chen 2014]

Crystal structure:
- apo-enzyme, to 1.39 A resolution, and in complex with NADP+. Enzyme accepts both cofactors NADH and NADPH. Insertions near the N-terminus of the specificity loop probably determine cofactor specificity, the laboratory engineering of NADH preference involved specific loop substitution; Ignisphaera aggregans [Cahn 2015]
- in complex with NADH, to 1.54 A resolution. The specificity loop differs significantly from any other crystallized ketol-acid reductoisomerases. Glu46, the first residue of the beta2alphaB-loop, lies along the N3 edge of the adenine moiety and forms a bi-dentate interaction with the O2' hydroxy of the ribose. The position of this glutamate is stabilized by a hydrogen bond interaction with Asn55; uncultured archaeon [Cahn 2015]
- in complex with substrate analog L-tartaric acid, to 2.5 A resolution. The enzyme displays a six-member specificity loop, with residues Arg48 and Ser52 forming hydrogen bonds to the NAD(H) phosphate; Alicyclobacillus acidocaldarius subsp. acidocaldarius [Cahn 2015]
- to 1.54 A resolution. Structure contains 2 Mg2+ ions and NADH. Glu46, the first residue of the beta2alphaB-loop, lies along the N3 edge of the adenine moiety and forms a bi-dentate interaction with the O2 hydroxy of the ribose. The position of this glutamate is stabilized by a hydrogen bond interaction with Asn55; uncultured archaeon GZfos26G2 [Cahn 2015]

Cloning:
- expression in Escherichia coli; Thermacetogenium phaeum, uncultured archaeon, Desulfosudis oleivorans, Archaeoglobus fulgidus [Brinkmann-Chen 2014]

Names used:
- ilvC; uncultured archaeon GZfos26G2, Ignisphaera aggregans, Alicyclobacillus acidocaldarius subsp. acidocaldarius, uncultured archaeon [Cahn 2015]

References:
[Cahn 2015] Cahn, J.K.; Brinkmann-Chen, S.; Spatzal, T.; Wiig, J.A.; Buller, A.R.; Einsle, O.; Hu, Y.; Ribbe, M.W.; Arnold, F.H. Cofactor specificity motifs and the induced fit mechanism in Class I ketol-acid reductoisomerases (2015), Biochem. J., 468, 475-484.
[Brinkmann-Chen 2014] Brinkmann-Chen, S.; Cahn, J.K.; Arnold, F.H. Uncovering rare NADH-preferring ketol-acid reductoisomerases (2014), Metab. Eng., 26C, 17-22.